Reaction: H2O + 2-Hydroxy-2,4-pentadienoate <-> 4-Hydroxy-2-oxopentanoate (SABIO-RK)

Burkholderia xenovorans LB400: 2-oxopent-4-enoate hydratase (EC 4.2.1.80), mhpD (Q13VU0). Source: Determination of the metal ion dependence and substrate specificity of a hydratase involved in the degradation pathway of biphenyl/chlorobiphenyl (PMID 15691330).
  - 2-Hydroxy-2,4-pentadienoate + H2O => 4-Hydroxy-2-oxopentanoate; cofactor Mg2+; rate law Michaelis-Menten; recombinant; pH 6, 25 °C; kcat/Km(2-Hydroxy-2,4-pentadienoate) 1.14e+07 ± 6e+05 M^-1 s^-1, concentration(unknown compound) 0.00035 mg/ml, concentration(2-Hydroxy-2,4-pentadienoate) 3e-06 to 0.00015 M, concentration(Mg2+) 0.003 M, kcat 361 ± 6 s^-1, Km(2-Hydroxy-2,4-pentadienoate) 3.17e-05 ± 1.3e-06 M
  - H2O + 2-Hydroxy-2,4-pentadienoate => 4-Hydroxy-2-oxopentanoate; cofactor Mn2+; rate law Michaelis-Menten; recombinant; pH 6, 25 °C; concentration(unknown compound) 0.00035 mg/ml, kcat/Km(2-Hydroxy-2,4-pentadienoate) 5.6e+06 ± 3e+05 M^-1 s^-1, kcat 215 ± 4 s^-1, concentration(2-Hydroxy-2,4-pentadienoate) 4e-06 to 0.0002 M, Km(2-Hydroxy-2,4-pentadienoate) 3.86e-05 ± 1.4e-06 M, concentration(Mn2+) 0.003 M
  - H2O + 2-Hydroxy-2,4-pentadienoate => 4-Hydroxy-2-oxopentanoate; cofactor Mg2+
  - 2-Hydroxy-2,4-pentadienoate + H2O => 4-Hydroxy-2-oxopentanoate; cofactor Mn2+
Escherichia coli: 2-oxopent-4-enoate hydratase (EC 4.2.1.80), mhpD (P77608). Source: Purification, characterisation and reaction mechanism of monofunctional 2-hydroxypentadienoic acid hydratase from Escherichia coli (PMID 9492273).
  - 2-Hydroxy-2,4-pentadienoate + H2O => 4-Hydroxy-2-oxopentanoate; cofactor Mn2+; rate law Substrate inhibition; recombinant; pH 6, 25 °C; kcat 450 s^-1, concentration(Mn2+) 0.01 M, Km(2-Hydroxy-2,4-pentadienoate) 4.1e-05 ± 4e-06 M, kcat/Km(2-Hydroxy-2,4-pentadienoate) 1.1e+07 M^-1 s^-1, concentration(2-Hydroxy-2,4-pentadienoate) 3e-06 to 0.0001 M
  - 2-Hydroxy-2,4-pentadienoate + H2O => 4-Hydroxy-2-oxopentanoate; inhibited by Oxalate; cofactor Mn2+; rate law Competitive inhibition; recombinant; pH 6, 25 °C; concentration(Mn2+) 0.01 M, concentration(2-Hydroxy-2,4-pentadienoate) 3e-06 to 0.0001 M, Ki(Oxalate) 4.9e-06 ± 7e-07 M
  - 2-Hydroxy-2,4-pentadienoate + H2O => 4-Hydroxy-2-oxopentanoate; inhibited by Pyruvate; cofactor Mn2+; rate law Competitive inhibition; recombinant; pH 6, 25 °C; concentration(2-Hydroxy-2,4-pentadienoate) 3e-06 to 0.0001 M, concentration(Mn2+) 0.01 M, Ki(Pyruvate) 0.0029 M